LXA4 signalling
Organism: Mus musculus
Source: CellChatDB v2

Ligand -> receptor pairs (+ joins subunits):
LXA4 (made or released through Alox12) -> Fpr-rs7 (non-protein signaling; PMID 33082511)
LXA4 (made or released through Alox12) -> Fpr-rs6 (non-protein signaling; PMID 33082511)
LXA4 (made or released through Alox12) -> Fpr3 (non-protein signaling; PMID 33082511)
LXA4 (made or released through Alox12) -> Fpr-rs4 (non-protein signaling; PMID 33082511)
LXA4 (made or released through Alox12) -> Fpr-rs3 (non-protein signaling; PMID 33082511)
LXA4 (made or released through Alox12) -> Fpr2 (non-protein signaling; PMID 33082511)
LXA4 (made or released through Alox5+Alox5ap+Ltc4s) -> Fpr-rs7 (non-protein signaling; PMID 33082511)
LXA4 (made or released through Alox5+Alox5ap+Ltc4s) -> Fpr-rs6 (non-protein signaling; PMID 33082511)
LXA4 (made or released through Alox5+Alox5ap+Ltc4s) -> Fpr3 (non-protein signaling; PMID 33082511)
LXA4 (made or released through Alox5+Alox5ap+Ltc4s) -> Fpr-rs4 (non-protein signaling; PMID 33082511)
LXA4 (made or released through Alox5+Alox5ap+Ltc4s) -> Fpr-rs3 (non-protein signaling; PMID 33082511)
LXA4 (made or released through Alox5+Alox5ap+Ltc4s) -> Fpr2 (non-protein signaling; PMID 33082511)

Ligand-side genes: Alox12 (Polyunsaturated fatty acid lipoxygenase ALOX12); Alox5 (Polyunsaturated fatty acid 5-lipoxygenase); Alox5ap (Arachidonate 5-lipoxygenase-activating protein); Ltc4s (Leukotriene C4 synthase)
Receptor genes: Fpr-rs3 (Formyl peptide receptor-related sequence 3); Fpr-rs4 (Formyl peptide receptor-related sequence 4); Fpr-rs6 (Formyl peptide receptor-related sequence 6); Fpr-rs7 (Formyl peptide receptor-related sequence 7); Fpr2 (Formyl peptide receptor 2); Fpr3